MNXR150147: methyl (2E,6E)-farnesoate,[reduced NADPH---hemoprotein reductase]:oxygen oxidoreductase

Reaction: juvenile hormone III (MNXM2685) + [Oxidized NADPH---hemoprotein reductase] (MNXM729103) + H2O (WATER) = methyl (2E,6E)-farnesoate (MNXM5369) + [Reduced NADPH---hemoprotein reductase] (MNXM728239) + O2 (MNXM735438)
Not balanced or not checked.
EC numbers: 1.14.14.127 (methyl farnesoate epoxidase)

The same reaction in each source database:
- KEGG R08148 (methyl (2E,6E)-farnesoate,[reduced NADPH---hemoprotein reductase]:oxygen oxidoreductase): Methyl farnesoate + [Reduced NADPH---hemoprotein reductase] + Oxygen <=> Juvenile hormone III + [Oxidized NADPH---hemoprotein reductase] + H2O
